Type: protein
Organism: Homo sapiens

Targets:
1. [this protein] up-regulates HRAS as a guanine nucleotide exchange factor. PMID 19201597
2. [this protein] up-regulates KRAS as a guanine nucleotide exchange factor. PMID 19201597
3. [this protein] up-regulates NRAS as a guanine nucleotide exchange factor. PMID 19201597
4. [this protein] up-regulates the activity of RAP1A as a guanine nucleotide exchange factor. PMID 21791615

Regulator: RAPGEF5
Identifier: Q92565
Protein name: Rap guanine nucleotide exchange factor 5